Organism: Bos taurus
Type: enzyme
General function: Involved in G-protein coupled receptor activity
Specific function: Calcium-independent receptor of high affinity for alpha- latrotoxin, an excitatory neurotoxin present in black widow spider venom which triggers massive exocytosis from neurons and neuroendocrine cells. Receptor propably implicated in the regulation of exocytosis

Associated metabolites
Sucrose

Protein: Latrophilin-1 (gene LPHN1, UniProt O97831, BMDBP02050)